NAD(+) biosynthesis in Pseudothermotoga lettingae (strain ATCC BAA-301 / DSM 14385 / NBRC 107922 / TMO) (Thermotoga lettingae)

Class: Cofactor biosynthesis

Sub-pathway: deamido-NAD(+) from nicotinate D-ribonucleotide
Step 1 of 1: Probable nicotinate-nucleotide adenylyltransferase, gene nadD (Tlet_0396), UniProt A8F479, EC 2.7.7.18
  nicotinate beta-D-ribonucleotide + ATP + H(+) = deamido-NAD(+) + diphosphate [RHEA:22860]
  Function: Catalyzes the reversible adenylation of nicotinate mononucleotide (NaMN) to nicotinic acid adenine dinucleotide (NaAD).
  Evidence for the pathway: by sequence model
